relcovaptan
Rattus norvegicus, Comparative Toxicogenomics Database, MeSH C082134

Effects on cell and tissue processes:
- relcovaptan inhibits the reaction [Vasopressins results in increased vasoconstriction], in Renal Artery (PMID 10731046)
